YdcR - Pseudomonadaceae
Pseudomonadaceae, RegPrecise 3

Regulator family: GntR/MocR
Regulator type: Transcription factor
Genomes: Pseudomonas putida KT2440 (2 genes); Pseudomonas aeruginosa PAO1 (3 genes); Pseudomonas fluorescens Pf-5 (8 genes); Pseudomonas stutzeri A1501 (2 genes); Pseudomonas entomophila L48 (2 genes); Pseudomonas mendocina ymp (2 genes)
Most common sites: ATCTGATATGGTTTT-(9)-ATCTGAACCTGTGCT, ATCTGATGTGTTTTT-(9)-ATCTGCCGCTGTTTC, ATCTGATACCCAAAT-(9)-ACCTGAAGCTGTTTT, AGCTGATCCGCTTTT-(9)-TTCTGATCTTTTTTT, ATCTGATCCGTATTA-(9)-TTCTGAGCCTGTTTT, ATCTGATCCGGTTTT-(9)-ACCTGAGTCTGTTAT

Regulated gene orthologs, most conserved first:
- COG0348 (Polyferredoxin): 5 of 6 genomes (PP3543, PFL_2869, PST_2730, PSEEN2987, Pmen_3094)
- ydcR (Transcriptional regulator, GntR family): 5 of 6 genomes (PP3544, PFL_2868, PST_2731, PSEEN2988, Pmen_3095)
- cysI (Sulfite reductase [NADPH] hemoprotein beta-component (EC 1.8.1.2)): 2 of 6 genomes (PA4130, PFL_2835)
- COG3749 (Oxidoreductase probably involved in sulfite reduction): 2 of 6 genomes (PA4129, PFL_2836)
- ccoN (Cytochrome c oxidase subunit CcoN (EC 1.9.3.1)): 2 of 6 genomes (PA4133, PFL_2834)
- gadh3 (Gluconate 2-dehydrogenase (EC 1.1.99.3), membrane-bound, gamma subunit): 1 of 6 genomes (PFL_0053)
- gadh1 (Gluconate 2-dehydrogenase (EC 1.1.99.3), membrane-bound, flavoprotein): 1 of 6 genomes (PFL_0054)
- gadh2 (Gluconate 2-dehydrogenase (EC 1.1.99.3), membrane-bound, cytochrome c): 1 of 6 genomes (PFL_0055)
